Pathway: (R)-pantothenate biosynthesis
Organism: Desulforapulum autotrophicum (strain ATCC 43914 / DSM 3382 / VKM B-1955 / HRM2) (Desulfobacterium autotrophicum)

Class: Cofactor biosynthesis

Sub-pathway: (R)-pantoate from 3-methyl-2-oxobutanoate
Step 1 of 2: 3-methyl-2-oxobutanoate hydroxymethyltransferase, gene panB (HRM2_02530), UniProt C0QFH9, EC 2.1.2.11
  (6R)-5,10-methylene-5,6,7,8-tetrahydrofolate + 3-methyl-2-oxobutanoate + H2O = 2-dehydropantoate + (6S)-5,6,7,8-tetrahydrofolate [RHEA:11824]
  Cofactors: Mg(2+)
  Location: Cytoplasm
  Function: Catalyzes the reversible reaction in which hydroxymethyl group from 5,10-methylenetetrahydrofolate is transferred onto alpha-ketoisovalerate to form ketopantoate.
  Evidence for the pathway: by sequence model

Sub-pathway: (R)-pantothenate from (R)-pantoate and beta-alanine
Step 1 of 1: Pantothenate synthetase, gene panC (HRM2_04770), UniProt C0QHN3, EC 6.3.2.1
  (R)-pantoate + beta-alanine + ATP = (R)-pantothenate + AMP + diphosphate + H(+) [RHEA:10912]
  Location: Cytoplasm
  Evidence for the pathway: by sequence model
